A human signalling or metabolic network element (an asterisk marks a variant)

[Definition]
Vpu -| NFKB

[Steps]
1) Vpu (vpu) inhibits NFKB (NFKB1+RELA).

[Perturbants]
- K22890 (Vpu)  vpu; HIV-1 protein Vpu

[Genes]
- NFKB1; nuclear factor kappa B subunit 1 (GeneID 4790)
- RELA; RELA proto-oncogene, NF-kB subunit (GeneID 5970)

This network is HIV Vpu to TLR2/4-NFKB signaling pathway.
KEGG network element N00437, Homo sapiens
Type: Pathogen

[Network maps]
- Human immunodeficiency virus 1 (HIV-1) (nt06161)

[Pathways]
- Human immunodeficiency virus 1 infection (hsa05170)

[Diseases]
- HIV infection (H01563)

[References]
- Yokota S et al. The battle between virus and host: modulation of Toll-like receptor signaling pathways by virus infection. Mediators Inflamm 2010:184328 (2010) doi:10.1155/2010/184328
- Sauter D and Kirchhoff F. HIV replication: a game of hide and sense. Curr Opin HIV AIDS 11:173-81 (2016) doi:10.1097/COH.0000000000000233
- Bour S et al. The human immunodeficiency virus type 1 Vpu protein inhibits NF-kappa B activation by interfering with beta TrCP-mediated degradation of Ikappa B. J Biol Chem 276:15920-8 (2001) doi:10.1074/jbc.M010533200
